Pathway: polypeptide chain elongation
Organism: Streptococcus pneumoniae serotype 19F (strain G54)

Class: Protein biosynthesis

Member: Elongation factor P, gene efp (SPG_0398), UniProt B5E1P5
  Location: Cytoplasm
  Function: Involved in peptide bond synthesis. Stimulates efficient translation and peptide-bond synthesis on native or reconstituted 70S ribosomes in vitro. Probably functions indirectly by altering the affinity of the ribosome for aminoacyl-tRNA, thus increasing their reactivity as acceptors for peptidyl transferase.
  Evidence for the pathway: by sequence model
